The Effect of Membrane Domains on the G protein – Phospholipase CB Signaling Pathway
The Effect of Membrane Domains on the G protein – Phospholipase Cβ Signaling Pathway. Urszula Golebiewska, et al. Crit Rev Biochem Mol Biol. ;45(2):97-105. PMC2857923, F8

The manner in which caveolae could allow for specific signaling for receptors that are coupled to both Gα q which activates PLCβ generating increased intracellular Ca2+, and Gαi which inhibits adenylyl cyclase (not shown) decreasing the cellular level of cAMP. These differences are also impacted by the release of Gβγ from caveolae domains following Gα q activation, thereby increasing the response of Gβγ-coupled effectors.

Possible Homo sapiens genes, matched automatically to the figure's text: FZD4, NMUR1, LPAR3, LGR6, MRGPRX3, MRGPRX4, GPR151, OXER1, GPRC6A, MRGPRX1, VN1R17P, GPR166P, GRM1, GRM2, GRM3, GRM4, GRM5, GRM6, GRM7, GRM8, CASR, GABBR1, GABBR2, GPR156, GPR158, GPR179, GPRC5A, GPRC5B, GPRC5C, GPRC5D, CAV1, PLCB1, PLCB2, PLCB3, PLCB4
